ModelSEED biochemistry: compounds

1-(1Z-octadecenyl)-2-(9Z-octadecenoyl)-sn-glycero-3-phospho-L-serine (cpd40994): formula C42H79NO9P, charge -1; SMILES CCCCCCCC/C=C\CCCCCCCC(=O)O[C@H](CO/C=C\CCCCCCCCCCCCCCCC)COP(=O)([O-])OC[C@H]([NH3+])C(=O)[O-]; InChIKey WBKLUOHQBQPPBN-SCHMGOCJSA-M; synonyms (2S,8R,11Z)-2-azaniumyl-8-[(9Z)-octadec-9-enoyloxy]-5-oxido-4,6,10-trioxa-5-phosphaoctacos-11-en-1-oate 5-oxide; 1-(1Z-octadecenyl)-2-(9Z-octadecenoyl)-sn-glycero-3-phosphoserine(1-); ChEBI 78341; reaction: L-Serine + 1-(1Z-octadecenyl)-2-(9Z-octadecenoyl)-sn-glycero-3-phosphoethanolamine <=> Aminoethanol + 1-(1Z-octadecenyl)-2-(9Z-octadecenoyl)-sn-glycero-3-phospho-L-serine (rxn51411)
1-(1Z-octadecenyl)-2-(5Z,8Z,11Z,14Z- eicosatetraenoyl)-sn-glycero-3-phosphoethanolamine (cpd40995): formula C43H78NO7P, charge 0; SMILES CCCCC/C=C\C/C=C\C/C=C\C/C=C\CCCC(=O)O[C@H](CO/C=C\CCCCCCCCCCCCCCCC)COP(=O)([O-])OCC[NH3+]; InChIKey URPXXNCTXCOATD-FXMFQVEGSA-N; synonyms 1-(1-enyl-stearoyl)-2-arachidonoyl-GPE; 1-(1Z-octadecenyl)-2-(5Z,8Z,11Z,14Z-icosatetraenoyl)-sn-glycero-3-phosphoethanolamine zwitterion; 2-azaniumylethyl (2R)-2-[(1Z-octadecenyl)-2-(5Z,8Z,11Z,14Z)-icosa-5,8,11,14-tetraenoyloxy]-3-[(1Z)-octadec-1-en-1-yloxy]propyl phosphate; GPE(P-18:0/20:4); ChEBI 78342; reaction: L-Serine + 1-(1Z-octadecenyl)-2-(5Z,8Z,11Z,14Z- eicosatetraenoyl)-sn-glycero-3-phosphoethanolamine <=> Aminoethanol + 1-(1Z-octadecenyl)-2-(5Z,8Z,11Z,14Z-eicosatetraenoyl)-sn-glycero-3-phospho-L-serine (rxn51412)
1-(1Z-octadecenyl)-2-(5Z,8Z,11Z,14Z-eicosatetraenoyl)-sn-glycero-3-phospho-L-serine (cpd40996): formula C44H77NO9P, charge -1; SMILES CCCCC/C=C\C/C=C\C/C=C\C/C=C\CCCC(=O)O[C@H](CO/C=C\CCCCCCCCCCCCCCCC)COP(=O)([O-])OC[C@H]([NH3+])C(=O)[O-]; InChIKey SLORVBLJZVLUCO-IRWABPSZSA-M; synonyms (2S,8R,14Z,17Z,20Z,23Z)-2-azaniumyl-8-{[(1Z)-octadec-1-en-1-yloxy]methyl}-5-oxido-10-oxo-4,6,9-trioxa-5-phosphanonacosa-14,17,20,23-tetraen-1-oate 5-oxide; 1-(1Z-octadecenyl)-2-(5Z,8Z,11Z,14Z-icosatetraenoyl)-sn-glycero-3-phosphoserine(1-); ChEBI 78343; reaction: L-Serine + 1-(1Z-octadecenyl)-2-(5Z,8Z,11Z,14Z- eicosatetraenoyl)-sn-glycero-3-phosphoethanolamine <=> Aminoethanol + 1-(1Z-octadecenyl)-2-(5Z,8Z,11Z,14Z-eicosatetraenoyl)-sn-glycero-3-phospho-L-serine (rxn51412)
3-linalylflaviolin (cpd40997): formula C20H21O5, charge -1; SMILES C=CC(C)(CCC=C(C)C)C1C(=O)C(=O)c2cc([O-])cc(O)c2C1=O; InChIKey VHKSKAYDERGHSI-UHFFFAOYSA-M; synonyms 3-(3,7-dimethylocta-1,6-dien-3-yl)-5,7-dihydroxy-1,4-dioxo-1,4-dihydronaphthalen-2-olate; 3-linalylflaviolin(1-); ChEBI 78347; reaction: Geranyldiphosphate + Flaviolin <=> PPi + 3-linalylflaviolin (rxn49140)
1-O-(1Z-alkenyl)-2-acyl-sn-glycero-3-phospho-L-serine (cpd40998): formula C9H13NO9PR2, charge -1; SMILES */C=C\OC[C@H](COP(=O)([O-])OC[C@H]([NH3+])C(=O)[O-])OC(*)=O; synonyms 1-O-(1Z)-alkenyl-2-acyl-sn-phosphatidylserine(1-); 1-O-(Z)-alk-1-enyl-2-acyl-sn-glycero-3-phosphoserine(1-); ChEBI 78355; reaction: L-Serine + 1-O-(1Z-alkenyl)-2-acyl-sn-glycero-3-phosphoethanolamine <=> Aminoethanol + 1-O-(1Z-alkenyl)-2-acyl-sn-glycero-3-phospho-L-serine (rxn51414)
1-O-hexadecyl-2-propanoyl-sn-glycero-3-phosphocholine (cpd40999): formula C27H56NO7P, charge 0; SMILES CCCCCCCCCCCCCCCCOC[C@H](COP(=O)([O-])OCC[N+](C)(C)C)OC(=O)CC; InChIKey IMFQQPWSHMFNRT-AREMUKBSSA-N; synonyms (2R)-3-(hexadecyloxy)-2-(propionyloxy)propyl 2-(trimethylazaniumyl)ethyl phosphate; 1-O-hexadecyl-2-propionyl-sn-glycero-3-phosphocholine; PC(O-16:0/3:0); ChEBI 78367; reaction: H2O + 1-O-hexadecyl-2-propanoyl-sn-glycero-3-phosphocholine => H+ + Propionate + 1-O-hexadecyl-sn-glycero-3-phosphocholine (rxn51423)
1-O-hexadecyl-2-butanoyl-sn-glycero-3-phosphocholine (cpd41000): formula C28H58NO7P, charge 0; SMILES CCCCCCCCCCCCCCCCOC[C@H](COP(=O)([O-])OCC[N+](C)(C)C)OC(=O)CCC; InChIKey UVHUBDICYDPLIO-HHHXNRCGSA-N; synonyms (2R)-2-(butyryloxy)-3-(hexadecyloxy)propyl 2-(trimethylazaniumyl)ethyl phosphate; 1-hexadecyl-2-butyryl-sn-glycero-3-phosphocholine; PC(O-16:0/4:0); ChEBI 78368; reaction: H2O + 1-O-hexadecyl-2-butanoyl-sn-glycero-3-phosphocholine => H+ + Butyrate + 1-O-hexadecyl-sn-glycero-3-phosphocholine (rxn51424)
1-O-hexadecyl-2-succinyl-sn-glycero-3-phosphocholine (cpd41001): formula C28H55NO9P, charge -1; SMILES CCCCCCCCCCCCCCCCOC[C@H](COP(=O)([O-])OCC[N+](C)(C)C)OC(=O)CCC(=O)[O-]; InChIKey ZSRRCEDBZQNHMN-AREMUKBSSA-M; synonyms (9R)-9-[(hexadecyloxy)methyl]-2,2-dimethyl-6-oxido-11-oxo-5,7,10-trioxa-2-azonia-6-phosphatetradecan-14-oate 6-oxide; 1-O-hexadecyl-2-succinyl-sn-glycero-3-phosphocholine(1-); ChEBI 78369; reaction: H2O + 1-O-hexadecyl-2-succinyl-sn-glycero-3-phosphocholine => Succinate + H+ + 1-O-hexadecyl-sn-glycero-3-phosphocholine (rxn51425)
1-O-hexadecyl-2-glutaryl-sn-glycero-3-phosphocholine (cpd41002): formula C29H57NO9P, charge -1; SMILES CCCCCCCCCCCCCCCCOC[C@H](COP(=O)([O-])OCC[N+](C)(C)C)OC(=O)CCCC(=O)[O-]; InChIKey GWFNYULHWQKAID-HHHXNRCGSA-M; synonyms (9R)-9-[(hexadecyloxy)methyl]-2,2-dimethyl-6-oxido-11-oxo-5,7,10-trioxa-2-azonia-6-phosphapentadecan-15-oate 6-oxide; 1-O-hexadecyl-2-glutaryl-sn-glycero-3-phosphocholine(1-); ChEBI 78371; reaction: H2O + 1-O-hexadecyl-2-glutaryl-sn-glycero-3-phosphocholine => H+ + Glutarate + 1-O-hexadecyl-sn-glycero-3-phosphocholine (rxn51426)
2-deoxy-alpha-L-fucosylaclacinomycin S (cpd41003): formula C42H56NO16, charge 1; SMILES CC[C@@]1(O)C[C@H](O[C@H]2C[C@H]([NH+](C)C)[C@H](O[C@H]3C[C@H](O)[C@H](O[C@H]4C[C@H](O)[C@H](O)[C@H](C)O4)[C@H](C)O3)[C@H](C)O2)c2c(cc3c(c2O)C(=O)c2c(O)cccc2C3=O)[C@H]1C(=O)OC; InChIKey DEGUCPPGAZTULS-UJSHPDKWSA-O; synonyms (1R,2R,4S)-4-{[2,6-dideoxy-alpha-L-lyxo-hexopyranosyl-(1->4)-2,6-dideoxy-alpha-L-lyxo-hexopyranosyl-(1->4)-2,3,6-trideoxy-3-(dimethylazaniumyl)-alpha-L-lyxo-hexopyranosyl]oxy}-2-ethyl-2,7-dihydroxy-1-(methoxycarbonyl)-6,11-dioxo-1,2,3,4,6,11-hexahydrotetracen-5-olate; ChEBI 78378; reaction: Aclacinomycin S + dTDP-L-2-deoxyfucose <=> H+ + dTDP + 2-deoxy-alpha-L-fucosylaclacinomycin S (rxn51416)
1-O-hexadecyl-2-acetyl-sn-glycero-3-phosphoethanolamine (cpd41005): formula C23H48NO7P, charge 0; SMILES CCCCCCCCCCCCCCCCOC[C@H](COP(=O)([O-])OCC[NH3+])OC(C)=O; InChIKey LEBRETLBLINJDM-HSZRJFAPSA-N; synonyms (2R)-2-acetoxy-3-(hexadecyloxy)propyl 2-azaniumylethyl phosphate; 1-palmityl-2-acetyl-sn-glycero-3-phosphoethanolamine zwitterion; ChEBI 78387; reaction: H2O + 1-O-hexadecyl-2-acetyl-sn-glycero-3-phosphoethanolamine => Acetate + H+ + 1-O-hexadecyl-sn-glycero-3-phosphoethanolamine (rxn51428)
1-O-hexadecyl-sn-glycero-3-phosphoethanolamine (cpd41006): formula C21H46NO6P, charge 0; SMILES CCCCCCCCCCCCCCCCOC[C@@H](O)COP(=O)([O-])OCC[NH3+]; InChIKey OKXWJISJKQKUTN-OAQYLSRUSA-N; synonyms 1-O-hexadecyl-2-lyso-sn-glycero-3-phosphoethanolamine zwitterion; 1-O-hexadecyl-sn-glycero-3-phosphoethanolamine zwitterion; 1-O-palmityl-2-lyso-sn-glycero-3-phosphoethanolamine zwitterion; 1-palmityl-sn-glycero-3-phosphoethanolamine zwitterion; 2-azaniumylethyl (2R)-3-(hexadecyloxy)-2-hydroxypropyl phosphate; ChEBI 78390; reaction: H2O + 1-O-hexadecyl-2-acetyl-sn-glycero-3-phosphoethanolamine => Acetate + H+ + 1-O-hexadecyl-sn-glycero-3-phosphoethanolamine (rxn51428)
5-(2-oxoethylideneamino)-6-(D-ribitylamino)uracil (cpd41007): formula C11H16N4O7, charge 0; SMILES O=C/C=N/c1c(NC[C@H](O)[C@H](O)[C@H](O)CO)[nH]c(=O)[nH]c1=O; InChIKey PUEQUELBQOQOOV-GJQDMXJLSA-N; synonyms 1-deoxy-1-({2,6-dioxo-5-[(E)-(2-oxoethylidene)amino]-1,2,3,6-tetrahydropyrimidin-4-yl}amino)-D-ribitol; 5-OE-RU; ChEBI 78397; reaction: 4--1-D-Ribitylamino-5-aminouracil + Glyoxal => H2O + 5-(2-oxoethylideneamino)-6-(D-ribitylamino)uracil (rxn55419)
5-(2-oxopropylideneamino)-6-(D-ribitylamino)uracil (cpd41008): formula C12H18N4O7, charge 0; SMILES CC(=O)/C=N/c1c(NC[C@H](O)[C@H](O)[C@H](O)CO)[nH]c(=O)[nH]c1=O; InChIKey LXKLTDXEFFOBPT-CEKOQDAHSA-N; synonyms 1-deoxy-1-({2,6-dioxo-5-[(EE)-(2-oxopropylidene)amino]-1,2,3,6-tetrahydropyrimidin-4-yl}amino)-D-ribitol; 5-OP-RU; ChEBI 78398; reaction: 2-Oxopropanal + 4--1-D-Ribitylamino-5-aminouracil <=> H2O + 5-(2-oxopropylideneamino)-6-(D-ribitylamino)uracil (rxn55420)
1-O-(1Z-alkenyl)-2-acetyl-sn-glycero-3-phosphoethanolamine (cpd41010): formula C9H17NO7PR, charge 0; SMILES */C=C\OC[C@H](COP(=O)([O-])OCC[NH3+])OC(C)=O; ChEBI 78419; reaction: 1-Alkenylglycerophosphoethanolamine + 1-O-hexadecyl-2-acetyl-sn-glycero-3-phosphocholine <=> 1-O-hexadecyl-sn-glycero-3-phosphocholine + 1-O-(1Z-alkenyl)-2-acetyl-sn-glycero-3-phosphoethanolamine (rxn51385)
(11R)-hydroxydodecanoate (cpd41012): formula C12H23O3, charge -1; SMILES C[C@@H](O)CCCCCCCCCC(=O)[O-]; InChIKey KQGAHNAFXMVSGY-LLVKDONJSA-M; synonyms (11R)-11-hydroxydodecanoate; (11R)-OH-C12:0(1-); (11R)-hydroxydodecanoate(1-); (R)-11-hydroxydodecanoate(1-); ChEBI 78423; reaction: O2 + ddca + reduced [NADPH--hemoprotein reductase] <=> H2O + H+ + (11R)-hydroxydodecanoate + oxidized [NADPH--hemoprotein reductase] (rxn51432)
beta-D-3-sulfogalactosyl-(1->4)-beta-D-glucosyl-(1<->1')-N-acylsphing-4-enine (cpd41013): formula C31H55NO16RS, charge -1; SMILES *C(=O)N[C@@H](CO[C@@H]1O[C@H](CO)[C@@H](O[C@@H]2O[C@H](CO)[C@H](O)[C@H](OS(=O)(=O)[O-])[C@H]2O)[C@H](O)[C@H]1O)[C@H](O)/C=C/CCCCCCCCCCCCC; synonyms 3-O-sulfo-beta-D-galactosyl-(1->4)-beta-D-glucosyl-(1->1)-ceramide(1-); 3-sulfo-lactosyl-N-acylsphingosine(1-); lactosylceramide sulfate(1-); ChEBI 78426; reaction: 3-phosphoadenylylsulfate + LacCer <=> Adenosine 3-5-bisphosphate + H+ + beta-D-3-sulfogalactosyl-(1->4)-beta-D-glucosyl-(1<->1')-N-acylsphing-4-enine (rxn51434)
AMP 3'-end residue (cpd41014): formula C10H12N5O6PR, charge -1; SMILES *P(=O)([O-])OC[C@H]1O[C@@H](n2cnc3c(N)ncnc32)[C@H](O)[C@@H]1O; ChEBI 78442
ganglioside GA1 (d18:1(4E)/18:0) (cpd41015): formula C62H114N2O23, charge 0; SMILES CCCCCCCCCCCCC/C=C/[C@@H](O)[C@H](CO[C@@H]1O[C@H](CO)[C@@H](O[C@@H]2O[C@H](CO)[C@H](O[C@@H]3O[C@H](CO)[C@H](O)[C@H](O[C@@H]4O[C@H](CO)[C@H](O)[C@H](O)[C@H]4O)[C@H]3NC(C)=O)[C@H](O)[C@H]2O)[C@H](O)[C@H]1O)NC(=O)CCCCCCCCCCCCCCCCC; InChIKey VELGMVLNORPMAO-HMWOVMCASA-N; synonyms N-[(2S,3R,4E)-1-{[beta-D-galactopyranosyl-(1->3)-2-acetamido-2-deoxy-beta-D-galactopyranosyl-(1->4)-beta-D-galactopyranosyl-(1->4)-beta-D-glucopyranosyl]oxy}-3-hydroxyoctadec-4-en-2-yl]octadecanamide; asialo-GM1a ganglioside; beta-D-galactosyl-(1->3)-N-acetyl-beta-D-galactosaminyl-(1->4)-beta-D-galactosyl-(1->4)-beta-D-glucosyl-(1<->1')-N-stearoylsphing-4-enine; ChEBI 78484; reaction: CMP-N-acetylneuraminate + ganglioside GA1 (d18:1(4E)/18:0) <=> CMP + H+ + ganglioside GM1 (d18:1(4E)/18:0) (rxn51441)
3'-(L-leucyl)adenylyl group (cpd41018): formula C16H24N6O7PR, charge 0; SMILES *P(=O)([O-])OC[C@H]1O[C@@H](n2cnc3c(N)ncnc32)[C@H](O)[C@@H]1OC(=O)[C@@H]([NH3+])CC(C)C; ChEBI 78494
3'-(L-alanyl)adenylyl group (cpd41019): formula C13H18N6O7PR, charge 0; SMILES *P(=O)([O-])OC[C@H]1O[C@@H](n2cnc3c(N)ncnc32)[C@H](O)[C@@H]1OC(=O)[C@H](C)[NH3+]; ChEBI 78497
3'-(L-arginyl)adenylyl group (cpd41020): formula C16H26N9O7PR, charge 1; SMILES *P(=O)([O-])OC[C@H]1O[C@@H](n2cnc3c(N)ncnc32)[C@H](O)[C@@H]1OC(=O)[C@@H]([NH3+])CCC[NH+]=C(N)N; ChEBI 78513
3'-(L-asparaginyl)adenylyl group (cpd41021): formula C14H18N7O8PR, charge -1; SMILES *P(=O)([O-])OC[C@H]1O[C@@H](n2cnc3c(N)ncnc32)[C@H](O)[C@@H]1OC(=O)[C@@H](N)CC(N)=O; ChEBI 78515
3'-O-adenylyl -L-aspartate group (cpd41022): formula C14H17N6O9PR, charge -1; SMILES *P(=O)([O-])OC[C@H]1O[C@@H](n2cnc3c(N)ncnc32)[C@H](O)[C@@H]1OC(=O)[C@@H]([NH3+])CC(=O)[O-]; ChEBI 78516
3'-(L-cysteinyl)adenylyl group (cpd41023): formula C13H18N6O7PRS, charge 0; SMILES *P(=O)(O)OC[C@H]1O[C@@H](n2cnc3c(N)ncnc32)[C@H](O)[C@@H]1OC(=O)[C@@H]([NH3+])C[S-]; ChEBI 78517
3'-(L-glutamate)adenylyl group (cpd41024): formula C15H19N6O9PR, charge -1; SMILES *P(=O)([O-])OC[C@H]1O[C@@H](n2cnc3c(N)ncnc32)[C@H](O)[C@@H]1OC(=O)[C@@H]([NH3+])CCC(=O)[O-]; ChEBI 78520
3'-(L-glutaminyl)adenylyl group (cpd41025): formula C15H21N7O8PR, charge 0; SMILES *P(=O)([O-])OC[C@H]1O[C@@H](n2cnc3c(N)ncnc32)[C@H](O)[C@@H]1OC(=O)[C@@H]([NH3+])CCC(N)=O; ChEBI 78521